Pathway of Investigations for bone metastasis from the oral cavity, oropharynx, laryngopharynx and hypopharynx
Spinal metastasis in head and neck cancer. Gregory M Trilling, et al. Head Neck Oncol. 2012;4:36-36. PMC3448515, F3

Pathway of Investigations for bone metastasis from the oral cavity, oropharynx, laryngopharynx and hypopharynx. Adapted from Destombe et al. (2005) & Yu et al. (2008) [].
